Organism: Homo sapiens

Regulation collected from pathway and interaction resources:
1. EP300 (Histone acetyltransferase p300) activates [this gene product] [HINT, SPIKE; PMID 17226766, 20663877]
2. ATM (Serine-protein kinase ATM) acts on [this gene product] [SPIKE; PMID 17525332]
3. ATR (Serine/threonine-protein kinase ATR) acts on [this gene product] [SPIKE; PMID 18077418]
4. AR (Androgen receptor) regulates transcription of [this gene product] [HTRIdb; PMID 20610535]
5. CTNNB1 (Catenin beta-1) induces transcription of [this gene product] [TFactS; PMID 12782598]
6. FOXP3 (Forkhead box protein P3) regulates transcription of [this gene product] [HTRIdb; PMID 20554955]
7. hsa-miR-145 targets the mRNA of [this gene product] [miRTarBase; PMID 22876303]
8. Binding partners, no direction known: BYSL [HuRI, InnateDB, IntAct; PMID 25416956, 32296183]; [this gene product] [HINT, Lit-BM-17; PMID 31851931, 19995069, 22365833]; DDX5 [HINT, HPRD, IntAct, Lit-BM-17, SPIKE; PMID 24581491, 33961781, 35271311, 10837141, 22365833, 19995069, 12595555]; DDX6 [HINT, HuRI, IntAct; PMID 26184334, 32296183]; HDAC1 [HPRD, SPIKE; PMID 15298701, 16189514]; LNX1 [HPRD, HuRI, IntAct, SPIKE; PMID 16189514, 32296183, 16713569]; PTK6 [HuRI, IntAct; PMID 32296183]; RBM10 [HINT, HuRI, IntAct; PMID 26871637, 30217970, 34133714, 32296183]; RBM10 [HINT, HuRI, IntAct; PMID 26871637, 30217970, 34133714, 32296183]; SF1 [HINT, HPRD, IntAct, Lit-BM-17, SPIKE; PMID 26420826, 34133714, 16189514, 22365833]; SNRNP70 [BioGRID, HPRD; PMID 12193588]; SORBS3 [HPRD, SPIKE; PMID 16189514, 17145710]; SREK1 [HPRD, InnateDB; PMID 14559993]; TOP1 [HINT, SPIKE; PMID 15848144, 35271311, 17145710]; WBP11 [HINT, HPRD, SPIKE; PMID 34133714, 16189514, 16713569]

Intercellular roles and location: intracellular

Target: DDX17
Identifier: Q92841
Protein name: Probable ATP-dependent RNA helicase DDX17